nfe2l2a (ZFIN:ZDB-GENE-030723-2)
Organism: Danio rerio
Type: Gene Ontology causal activity model

Annotated activities:
- nfe2l2a has DNA binding [direct assay: PMID 15207702]
- nfe2l2a acts causally upstream of or within cellular response to prostaglandin stimulus [genetic interaction: PMID 19001094]
- nfe2l2a acts causally upstream of or within positive regulation of DNA-templated transcription [genetic interaction: PMID 15207702]
- nfe2l2a acts causally upstream of or within cellular response to xenobiotic stimulus [mutant phenotype: PMID 19001094]
- nfe2l2a acts causally upstream of or within regulation of DNA-templated transcription [mutant phenotype: PMID 27671773]
- nfe2l2a acts causally upstream of or within cellular response to oxidative stress [mutant phenotype: PMID 27671773]
- nfe2l2a acts causally upstream of or within response to oxidative stress [mutant phenotype: PMID 22949501]
- nfe2l2a has protein heterodimerization activity [physical interaction: PMID 15654768]
- nfe2l2a has transcription cis-regulatory region binding [direct assay: PMID 24652768]
Other statements:
- nfe2l2a (contributes to DNA binding) [physical interaction: PMID 15654768]
- nfe2l2a (contributes to DNA-binding transcription factor activity) [genetic interaction: PMID 15207702]
- nfe2l2a (located in cytoplasm) [direct assay: PMID 22174413]
- nfe2l2a (located in nucleus) [direct assay: PMID 22174413]
- nfe2l2a (part of transcription regulator complex) [direct assay: PMID 15207702]